sandostatinLAR
Rattus norvegicus, Comparative Toxicogenomics Database, MeSH C541923

SandostatinLAR results in increased expression of mRNA:
- Ada, Aldh3a1, Anxa1, Apbb1ip, Areg, Arfgef2, Atf3, B2m, B3galt5, Baat, Bmp2, Btg2, Capn8, Cbr3, Ccdc80, Cotl1, Ctla2a, Cyp3a9, Cysrt1, Dad1, Ddx21, Duox2, Egr1, Elf1, Erbb3, Fabp2, Fabp5, Fhl1, Fmo5, Fry, Gba2, Gja1, Gprc5a, Grem1, Gsta4, Hamp, Hpgd, Id1, Jag1, Kcnf1, Kcnn4, Klf10, Klf4, Klf6, Krt1, Krt10, Krt15, Krt18, Krt19, Krt8, Krtdap, Lap3, Lgals3, Lgals4, Lgals7, Lmna, Mal, Mgst2, Mt1a, Mvp, Nr1d1, Oasl, Plxnb2, Procr, Prr13, Rala, Rbm3, Retsat, Rgs10, Rnase4, S100a6, Samd9, Sdcbp2, Slain2, Slc25a26, Slpi, Spats2l, Sprr1a, Sprr3, Tcf4, Tesl, Tff2, Thbs2, Timp1, Tmsb10, Tnrc6a, Wdr91 (PMID 17210224)

SandostatinLAR results in decreased expression of mRNA:
- Acp6, Aldh6a1, Ang, Ankh, Ankrd54, Arpc2, Calb1, Cckar, Cel, Chga, Chgb, Clu, Coa5, Cop1, Cpa1, Cpd, Cs, Ctrb1, Cym, Cyp17a1, Cyp19a1, Cyp51, Ehd4, Ero1a, Gast, Ggta1, Glul, Got1, Gpr155, Gstt1, Hba-a1, Hbb-b1, Hdc, Higd1a, Hip1, Hsd17b3, Igfbp2, Kcnq1, Klk1, Krt13, Kyat1, Mbnl2, Ogn, Pam, Pcgf1, Pdhx, Pik3r1, Pla1a, Prlr, REG1, Resp18, Scd2, Scg3, Sdhb, Serp1, Serpina1, Slc18a2, Snhg11, Svop, Tmem230, Tmem50b, Tmx2, Usp2, Zfp385b (PMID 17210224)

Effects on cell and tissue processes:
- sandostatinLAR results in increased apoptotic process, in Parietal Cells, Gastric (PMID 17210224)
- sandostatinLAR results in decreased cell population proliferation, in Parietal Cells, Gastric (PMID 17210224)
